PHF8
Type: protein
Organism: Homo sapiens
Identifier: Q9UPP1
Protein name: Histone lysine demethylase PHF8

Curated causal relations that act on it:
1. 2-oxoglutarate(2-) (small molecule) up-regulates the activity of PHF8 by chemical activation.
  Evidence (PMID 29981745): Histone lysine demethylases (KDMs) are 2-oxoglutarate-dependent dioxygenases (2-OGDDs) that regulate gene expression by altering chromatin structure.  2-OG is a central intermediate of the Krebs cycle, where it is produced by isocitrate dehydrogenase (IDH) isoenzymes 2 and 3.
2. CSNK2A1 (Casein kinase II subunit alpha) up-regulates the activity of PHF8 by phosphorylation at Ser854 (DAEYIYPsLESDDDD).
  Evidence (PMID 33010150; Homo sapiens, HeLa cell): The CK2 kinase is responsible for PHF8 phosphorylation at Ser854. PHF8 is phosphorylated by CK2, which regulates binding of PHF8 to TopBP1. The Ser854 residue of PHF8 is required for its interaction with TopBP1.
3. CDC20 (Cell division cycle protein 20 homolog) destabilizes PHF8 by binding.
  Evidence (PMID 23979597; Homo sapiens, HEK-293 cell): We showed that PHF8 interacts with the CDC20-containing APC (APC(cdc20)) primarily during mitosis. we demonstrate that mutations of the LXPKXLF motif abrogate polyubiquitylation of PHF8 by the APC. APC substrates are typically cell cycle regulators, and consistent with this, the loss of PHF8 leads to prolonged G2 phase and defective mitosis.
4. MAPK1 (Mitogen-activated protein kinase 1) down-regulates the activity of PHF8 by phosphorylation.
  Evidence (PMID 28100697; Homo sapiens): Upon IFNgamma treatment, PHF8 is phosphorylated by ERK2 and evicted from the promoters, which correlates with an increase in H4K20me1 and H3K4me3 levels.
5. APC-c (complex: CDC27, CDC16, CDC26, ANAPC13, ANAPC1, ANAPC11, CDC23, ANAPC7, ANAPC5, ANAPC4, ANAPC2, ANAPC10) destabilizes PHF8 by polyubiquitination.
  Evidence (PMID 23979597; Homo sapiens, HEK-293 cell): We showed that PHF8 interacts with the CDC20-containing APC (APC(cdc20)) primarily during mitosis. we demonstrate that mutations of the LXPKXLF motif abrogate polyubiquitylation of PHF8 by the APC. APC substrates are typically cell cycle regulators, and consistent with this, the loss of PHF8 leads to prolonged G2 phase and defective mitosis.